Deferoxamine
Murinae, Comparative Toxicogenomics Database, MeSH D003676

Deferoxamine results in increased expression of:
- HIF1A (PMID 16046841)
